Possible Mus musculus genes, matched automatically to the figure's text: Jak2, Stat3, Sh2, Jak3, Jak1

Caption: Effect of JAK-2 and STAT-3 inhibitions in the regulation of TH17 cell differentiation and their consequences. a Shows the signaling of TH17 cells through the JAK-STAT pathway without the use of any inhibitors. Binding of IL-6 and IL-23 cytokines cause the dimerization of the receptor. This allows JAK-2 a receptor-bound enzyme to phosphorylate the tyrosine residues of the receptor for its activation. STAT-3 now interacts with the phosphorylated receptor with its SH2 domain and its dimerization occurs. The dimer travels to the nucleus and starts acting as a transcription factor. TH17 cell differentiation occurs through this mechanism leading to the formation of cytokine storm in COVID-19 patients. b Describes the effect of the JAK2 inhibitor on TH17 cell signaling. No phosphorylation of the receptors would occur in the absence of an active JAK2 and hence no STAT activation for transcription. TH17 cell differentiation could not occur and the patient may be cured for COVID-19 without the production of the cytokine storm. c Shows the effect of STAT-3 inhibitors on signaling of TH17 cells mediated by IL-6 and IL-23 ligands in the JAK-STAT pathway. Binding of IL-6 and IL-23 cytokines cause the dimerization of the receptor. This allows JAK-2 a receptor-bound enzyme to phosphorylate the tyrosine residues of the receptor for its activation. STAT-3 now interacts with the phosphorylated receptor with its SH2 domain. The use of inhibitors for STAT-3 now prevents STAT dimerization for acting as a transcription factor, as a result, no TH17 cell differentiation occurs through this mechanism, and no formation of cytokine storm in COVID-19 patients. d Describes the effect of STAT-3 inhibitors on B cell activation required for the antiviral immunity by IL-21 ligand in the JAK-STAT pathway. Binding of IL-21 cytokine causes the dimerization of the receptor. This allows JAK-1/3 a receptor-bound enzyme to phosphorylate the tyrosine residues of the receptor for its activation. STAT-3 now interacts with the phosphorylated receptor with its SH2 domain. The use of inhibitors for STAT-3 now prevents STAT dimerization for acting as a transcription factor, as a result, no B cell activation occurs through this mechanism, and no formation of immunity against SARS-CoV-2 infection. The red arrow indicates the target area for the action of drugs known as Fedritanib. (Shown in the orange box). Abbreviation: IL Interleukin, JAK Janus kinase, STAT signal transducer and activator of transcription, SH2 Src homology domain
Paper: SARS-CoV-2 mediated lung inflammatory responses in host: targeting the cytokine storm for therapeutic interventions. Purva Asrani, et al. Mol Cell Biochem. 2020 Oct 16 :1-13. PMC7563911, F4
Pathway figure: Effect of JAK-2 and STAT-3 inhibitions in the regulation of TH17 cell differentiation and their consequences
